Organism: Escherichia coli K-12 MG1655
General function: Involved in metabolic process
Specific function: Unknown Function

Reactions
Citric acid <=> Isocitric acid (R01324; PMID 22102590)
cis-Aconitic acid + Water <=> Isocitric acid (R01900; PMID 21988831)
Citric acid <=> cis-Aconitic acid + Water (R01325; PMID 21988831)

Pathways
Secondary Metabolites: Glyoxylate cycle (PW000967); glycolate and glyoxylate degradation II (PW002021); Citrate cycle (TCA cycle) (ec00020); Glyoxylate and dicarboxylate metabolism (ec00630); Metabolic pathways (eco01100); Microbial metabolism in diverse environments (ec01120); Reductive carboxylate cycle (CO2 fixation) (ec00720)

Metabolites
cis-Aconitic acid; Citric acid; Isocitric acid; Water

Gene Ontology
Process: metabolic process

References
PMID 9278503, PMID 16738553, PMID 8905232

Protein: Uncharacterized protein ybhJ (ybhJ, b0771, UniProt P75764)